Chorismate biosynthesis in Helicobacter acinonychis (strain Sheeba)

Class: Metabolic intermediate biosynthesis

Sub-pathway: chorismate from D-erythrose 4-phosphate and phosphoenolpyruvate
Step 3 of 7: 3-dehydroquinate dehydratase, gene aroQ (Hac_1142), UniProt Q17WS3, EC 4.2.1.10
  3-dehydroquinate = 3-dehydroshikimate + H2O [RHEA:21096]
  Evidence for the pathway: by sequence model
Step 4 of 7: Shikimate dehydrogenase (NADP(+)), gene aroE (Hac_0244), UniProt Q17Z34, EC 1.1.1.25
  shikimate + NADP(+) = 3-dehydroshikimate + NADPH + H(+) [RHEA:17737]
  Function: Involved in the biosynthesis of the chorismate, which leads to the biosynthesis of aromatic amino acids. Catalyzes the reversible NADPH linked reduction of 3-dehydroshikimate (DHSA) to yield shikimate (SA).
  Evidence for the pathway: by sequence model
Step 5 of 7: Shikimate kinase, gene aroK (Hac_0340), UniProt Q17YU7, EC 2.7.1.71
  shikimate + ATP = 3-phosphoshikimate + ADP + H(+) [RHEA:13121]
  Cofactors: Mg(2+)
  Location: Cytoplasm
  Evidence for the pathway: by sequence model
Step 6 of 7: 3-phosphoshikimate 1-carboxyvinyltransferase, gene aroA (Hac_0459), UniProt Q17YI6, EC 2.5.1.19
  3-phosphoshikimate + phosphoenolpyruvate => 5-O-(1-carboxyvinyl)-3-phosphoshikimate + phosphate [RHEA:21256]
  Location: Cytoplasm
  Function: Catalyzes the transfer of the enolpyruvyl moiety of phosphoenolpyruvate (PEP) to the 5-hydroxyl of shikimate-3-phosphate (S3P) to produce enolpyruvyl shikimate-3-phosphate and inorganic phosphate.
  Evidence for the pathway: by sequence model
Step 7 of 7: Chorismate synthase, gene aroC (Hac_0848), UniProt Q17XJ5, EC 4.2.3.5
  5-O-(1-carboxyvinyl)-3-phosphoshikimate = chorismate + phosphate [RHEA:21020]
  Cofactors: FMNH2
  Evidence for the pathway: by sequence model
